Schematic Representation of Indole Glucosinolate Pathway Showing the Importance of Indole-3-Acetaldoxime as a Central Metabolite for Indole Secondary Metabolism in Arabidopsis thaliana.R can either be a glucose moiety or an amino acid
Metabolomic, Transcriptional, Hormonal, and Signaling Cross-Talk in Superroot2. Marc Morant, et al. Mol Plant. 2010 Jan;3(1):192-211. PMC2807926, F2

Schematic Representation of Indole Glucosinolate Pathway Showing the Importance of Indole-3-Acetaldoxime as a Central Metabolite for Indole Secondary Metabolism in Arabidopsis thaliana.R can either be a glucose moiety or an amino acid. Known positive regulators of transcription involved in this grid are indicated in magenta.

Automatic matches of the figure's words to Homo sapiens gene names (unchecked): ABCC8
